STAT3 pathway as a molecular target for resveratrol in breast cancer treatment
STAT3 pathway as a molecular target for resveratrol in breast cancer treatment. Zeynab Kohandel, et al. Cancer Cell Int. 2021;21:468. PMC8422731, F2

Effects of Resveratrol on STAT3 Signaling Pathway in Breast Cancer Cells. Resveratrol can directly affect the STAT3 and its downstream molecular targets in breast cancer cells. Also, resveratrol can affect upstream regulators of STAT3 which results in changes in downstream molecular targets affecting the growth, progression and metastasis of breast cancer cells. Bcl-xL: B-cell lymphoma-extra large; MCL-1: Myeloid cell leukemia-1; TSG: tumor suppressor genes; COX-2: Cyclooxygenase-2; Akt: Protein kinase B (PKB) aka Akt

Automatic matches of the figure's words to Homo sapiens gene names (unchecked): SRC, STAT3, CCND1, SIN3A
